DTMP biosynthesis via salvage pathway in Yersinia pseudotuberculosis serotype O:3 (strain YPIII)

Class: Pyrimidine metabolism

Sub-pathway: dTMP from thymine
Step 1 of 2: Thymidine phosphorylase, gene deoA (YPK_3626), UniProt B1JL36, EC 2.4.2.4
  thymidine + phosphate = 2-deoxy-alpha-D-ribose 1-phosphate + thymine [RHEA:16037]
  Evidence for the pathway: by sequence model
